Organism: Rattus norvegicus
Source: PhosphoSitePlus regulatory sites

Modified sites with a known effect (2):
- S741 phosphorylation: FHISSKFsSPETDSH | domain Carn_acyltransf | function: enzymatic activity, induced | note: in vitro | PMID 15247243
- S747 phosphorylation: FSSPETDsHRFGKHL | domain Carn_acyltransf | function: enzymatic activity, induced | note: in vitro | PMID 15247243

Protein: Cpt1a (carnitine palmitoyltransferase 1A)
Protein type: EC 2.3.1.21; Lipid Metabolism - fatty acid; Membrane protein, integral; Membrane protein, multi-pass; Mitochondrial; SUCCINYLTRANSFERASE; Transferase
UniProt: P32198
